Cyanoamino Acid Metabolism (PW124181)

Organism: Arabidopsis thaliana
Category: Metabolic

Summary:
Cyanoamino acids pathway is a series of chemical reactions involving use of Cyanoamino acids. Cyanoamino acids are amino acid derivative that contains a cyanide group. Hydrogen Cyanide (HCN), otherwise known as prussic acid or Cyanide. It is a colorless, extremely poisonous, and flammable liquid that participate in many metabolic pathways. Cyanide precursor can be found in many natural food and plants substances such as cassava, lima beans and almonds. Cyanide can also be derived from Dhurrin, Lotaustralin and Linamrin ctazylzed by beta glucosidase 11. Mitochondrial hydrogen cyanide can be metabolized into 3-Cyano-L-Alanine to participate in Beta-Alanine metabolic pathway. Cytosolic hydrogen cyanide can be metabolized and used in Selenocompound metabolism, D-Alanine metabolism, D-Arginine and D-ornithine metabolism, Alanine, aspartate and glutamate metabolism, D-Glutamine and D-glutamate metabolism

Proteins:
Isoaspartyl peptidase/L-asparaginase 1 (ASPGA1, P50287); Probable isoaspartyl peptidase/L-asparaginase 2 (At3g16150, Q8GXG1); Transporter; Gamma-glutamyltranspeptidase; Reductase

Genes in the diagram:
NIT4, GGT3, NIT2, CYP79A2, BGLU11

Compounds and other labels in the diagram:
2-Hydroxy-2-methylbutyric acid; 3-Cyano-L-alanine; Ammonia; Aspartate; Carbon dioxide; D-Alanine; D-Arginine; D-Glutamine; D-Ornithine; Dhurrin 6'-glucoside; Formamide; Formic acid; Hydrogen cyanide; Hydrogen sulfide; L-Alanine; L-Asparagine; L-Aspartic acid; L-Cysteine; L-Glutamic acid; L-Phenylalanine; Linamarin; Lotaustralin; Nitrogen; Oxygen; Protein; Pyridoxal 5'-phosphate; Water; β-Aminopropionitrile; β-D-Glucose

References:
PMID 28512706, PMID 31406904